Causal activity model. Organism: Homo sapiens.

1. enzyme inhibitor activity, enabled by RD3 [PMID 21078983]
   input: GUCY2F [GO_REF:0000024]
   occurs in: photoreceptor outer segment (part of retinal rod cell) [GO_REF:0000024]
   part of: negative regulation of guanylate cyclase activity (part of visual perception) [GO_REF:0000024]
   directly negatively regulates (-) step 2 (GUCY2F guanylate cyclase activity) [PMID 21078983]

2. guanylate cyclase activity, enabled by GUCY2F [PMID 7777544]
   GTP(4-) (located in cytosol) => 3',5'-cyclic GMP(1-) (located in cytosol) [PMID 7777544]
   occurs in: photoreceptor outer segment membrane (part of retinal rod cell) [GO_REF:0000024]
   part of: photoresponse recovery (part of visual perception) [GO_REF:0000024]

Gene products: GUCY2F, RD3

Model: Regulation of RetGC2 by RD3 in rods_Visual perception (Human)